Thiamine diphosphate biosynthesis in Brucella melitensis biotype 1 (strain ATCC 23456 / CCUG 17765 / NCTC 10094 / 16M)

Class: Cofactor biosynthesis

Member: Thiazole synthase, gene thiG (BMEI1735), UniProt Q8YEZ2, EC 2.8.1.10
  [ThiS sulfur-carrier protein]-C-terminal-Gly-aminoethanethioate + 2-iminoacetate + 1-deoxy-D-xylulose 5-phosphate = [ThiS sulfur-carrier protein]-C-terminal Gly-Gly + 2-[(2R,5Z)-2-carboxy-4-methylthiazol-5(2H)-ylidene]ethyl phosphate + 2 H2O + H(+) [RHEA:26297]
  Location: Cytoplasm
  Evidence for the pathway: by sequence model
